TM7SF2: innate immunity interactions
Curated in InnateDB. Organism: Homo sapiens.

EED physically associates with TM7SF2 (physical association). anti bait coimmunoprecipitation, epithelial cell, prostate gland, PMID 24457600